Squalene monooxygenase (squalene monooxygenase, ERG1, UniProt P32476)

Organism: Saccharomyces cerevisiae S288C
EC: 1.14.14.17

Function
Catalyzes the first oxygenation step in sterol biosynthesis and is suggested to be one of the rate-limiting enzymes in this pathway.

Reactions catalysed
Squalene + Oxygen + NADPH => (S)-2,3-Epoxysqualene + Water + NADP